References for The Eukaryotic and Bacterial Endocytosis (EBE) Family (TC 9.C.13)
============================================================

Barata-Antunes, C., R. Alves, G. Talaia, M. Casal, H. GerĂ³s, R. Mans, and S. Paiva. (2021). Endocytosis of nutrient transporters in fungi: The ART of connecting signaling and trafficking. Comput Struct Biotechnol J 19: 1713-1737.
Dimou, S. and G. Diallinas. (2020). Life and Death of Fungal Transporters under the Challenge of Polarity. Int J Mol Sci 21:.
Fan, L., R. Li, J. Pan, Z. Ding, and J. Lin. (2015). Endocytosis and its regulation in plants. Trends Plant Sci. 20: 388-397.
Hallett, M.B. (2020). An Introduction to Phagocytosis. Adv Exp Med Biol 1246: 1-7.
Hartenstein, V. and P. Martinez. (2019). Phagocytosis in cellular defense and nutrition: a food-centered approach to the evolution of macrophages. Cell Tissue Res 377: 527-547.
Ivanov, R. and G. Vert. (2020). Endocytosis in plants: Peculiarities and roles in the regulated trafficking of plant metal transporters. Biol Cell. [Epub: Ahead of Print]
Iwamoto, M., W. Saso, K. Nishioka, H. Ohashi, R. Sugiyama, A. Ryo, M. Ohki, J.H. Yun, S.Y. Park, T. Ohshima, R. Suzuki, H. Aizaki, M. Muramatsu, T. Matano, S. Iwami, C. Sureau, T. Wakita, and K. Watashi. (2020). The machinery for endocytosis of epidermal growth factor receptor coordinates the transport of incoming hepatitis B virus to the endosomal network. J. Biol. Chem. 295: 800-807.
Lonhienne, T.G., E. Sagulenko, R.I. Webb, K.C. Lee, J. Franke, D.P. Devos, A. Nouwens, B.J. Carroll, and J.A. Fuerst. (2010). Endocytosis-like protein uptake in the bacterium Gemmata obscuriglobus. Proc. Natl. Acad. Sci. USA 107: 12883-12888.
Rudolf, R. and T. Straka. (2019). Nicotinic acetylcholine receptor at vertebrate motor endplates: Endocytosis, recycling, and degradation. Neurosci Lett 711: 134434.
Vines, J.H. and J.S. King. (2019). The endocytic pathways of Dictyostelium discoideum. Int J Dev Biol 63: 461-471.
Wideman, J.G., K.F. Leung, M.C. Field, and J.B. Dacks. (2014). The cell biology of the endocytic system from an evolutionary perspective. Cold Spring Harb Perspect Biol 6: a016998.